Organism: Homo sapiens

Regulation collected from pathway and interaction resources:
1. AR (Androgen receptor) regulates transcription of [this gene product] [HTRIdb; PMID 20610535]
2. Binding partners, no direction known: AR [Lit-BM-17, NetPath; PMID 16051670]; PIN1 [HPRD, HuRI, IntAct, SPIKE; PMID 16189514, 25416956]; SALL2 [HPRD, SPIKE; PMID 16189514]

Intercellular roles and location: intracellular
NetPath pathways: Androgen receptor (AR)

Target: ZMIZ2
Identifier: Q8NF64
Protein name: Zinc finger MIZ domain-containing protein 2